Recycling pathway of L1

Organism: Homo sapiens
Source: Reactome R-HSA-437239

L1 functions in many aspects of neuronal development including axon outgrowth and neuronal migration. These functions require coordination between L1 and the actin cytoskeleton. F-actin continuously moves in a retrograde direction from the P-(peripheral) domain of the growth cone towards the growth cone's C-(central) domain. L1, attached to the actin cytoskeleton via membrane cytoskeletal linkers (MCKs) such as ankyrins (Ankyrin-G, -B and -R) and members of the ERMs (ezrin, radixin, and moesin) family, link this retrograde F-actin flow with extracellular immobile ligands.
Forward translocation of growth cone requires not only the CAM-actin linkage but also a gradient of cell substrate adhesion (strong adhesion at the front and weak adhesion at the rear) so that the cytoskeletal machinery is able to pull the cell forward as attachments at the rear are released. This asymmetry is achieved in part by internalizing L1 molecules as they are moved to the rear of the growth cone coupled to retrograde F-actin flow and recycling them to the leading edge plasma membrane.
L1 internalization is mediated by phosphorylation and dephosphorylation. The L1 cytoplasmic domain (L1CD) carries an endocytic or sorting motif, YRSLE, that is recognized by the clathrin associated adaptor protein-2 (AP-2). AP-2 binds the YRSLE motif only when its tyrosine is not phosphorylated and triggers L1 endocytosis. SRC kinase associated with lipid rafts in the P-domain membrane phosphorylates L1 molecules on tyrosine-1176, stabilizing them in the plasma membrane. L1 endocytosis is triggered by the dephosphorylation of Y1176 within the C domain. Some of these internalized L1 molecules are transported in an anterograde direction along microtubules for reuse in the leading edge.
Evidence (PubMed): 14709786, 11717353, 10804209

Part of: L1CAM interactions

Steps, following the curated links (steps without a link are placed after those that make their inputs), forming a cycle whose starting point here is arbitrary:

(1) L1 trans-homophilic interaction
Inputs: L1CAM + pL1:Ezrin
Outputs: L1 trans-homodimer
Takes place in: plasma membrane
Interaction with ERM may lead to lateral oligomerization of phosphorylated L1 and this enhances the homophilic trans adhesion of L1.
L1 mediates cell-cell adhesion by a trans-homophilic binding mechanism. In the nonengaged resting state the L1 N-terminal Ig domains adopt a horseshoe like structure due to an intramolecular binding between domains 1 and 4 or 2 and 3, respectively. When engaged in homophilic binding between adjacent cells, L1 could undergo a conformational change leading to a pairwise antiparallel alignment of Ig domains 1-4 and 2-3.
Where:
  pL1:Ezrin = complex of ERM:PIP2, p-Y1176-L1CAM
  ERM:PIP2 = complex of PIP2, ERM
  PIP2 = 1-phosphatidyl-1D-myo-inositol 4,5-bisphosphate(5-)
  ERM = any of p-Y146,Y354-EZR, RDX, MSN
  p-Y146,Y354-EZR: with O4'-phospho-L-tyrosine at 146, O4'-phospho-L-tyrosine at 354
  p-Y1176-L1CAM: with O4'-phospho-L-tyrosine at 1176
  L1 trans-homodimer = complex of L1CAM, pL1:Ezrin
Evidence (PubMed): 17538021, 7493978, 2448316, 9721721, 19278660
Leads to: step 2

(2) Linkage of L1 with treadmilling F-actin
Inputs: L1 trans-homodimer [plasma membrane] + F-actin [cytosol]
Outputs: pL1:ERM:F-actin [plasma membrane]
The COOH termini of all ERM proteins have sequence motifs that bind directly to F-actin. The L1 molecules on the cell surface are translocated to the C-domain by coupling with the retrograde F-actin. The force generated by linking L1 clusters with retrograde F-actin flow leads to the migration of the growth cone.
Where:
  pL1:ERM:F-actin = complex of L1 trans-homodimer, F-actin
Evidence (PubMed): 14709786, 18478542, 12154370
Leads to: step 3

(3) Dephosphorylation of pL1 (Y1176)
Inputs: pL1:ERM:F-actin [plasma membrane]
Outputs: 2 L1CAM [plasma membrane] + F-actin [cytosol] + ERM:PIP2 [plasma membrane] + Pi [cytosol]
Catalysed by: unknown protein [cytosol], protein tyrosine phosphatase activity (EC 3.1.3.48)
L1 translocated to the non raft membranes of the C-domain is dephosphorylated. A number of potential candidate phosphatases exist including phosphotyrosine phosphatases. Dephosphorylation of Y1176 allows L1 binding to AP-2, an adaptor required for clathrin mediated internalization of L1.
Evidence (PubMed): 12082080
Leads to: step 4

(4) L1 binds to AP-2 Clathrin complex
Inputs: L1CAM + Clathrin:AP-2 complex
Outputs: L1:clathrin-coated vesicle
Takes place in: plasma membrane
L1 in the C-domain membrane is internalized via clathrin mediated endocytosis. The assembly of clathrin coats at the plasma membrane depends on the adaptor complex AP-2 which is composed of two large chains (alpha and beta1 or beta2 adaptin), one medium (mu2) chain, and one small chain (sigma2). When dephosphorylated, the sorting signal/endocytic motif YRSLE sequence enables L1 to directly bind the mu2 subunit of AP-2, and concentrates L1 molecules in clathrin coated areas of the plasma membrane.
Where:
  Clathrin:AP-2 complex = complex of 3xCLTA:3xCLTC, AP-2 complex
  3xCLTA:3xCLTC = complex of 3 CLTA, 3 CLTC
  AP-2 complex = complex of Adaptor protein complex 2 (AP-2) large adaptins, AP2M1, AP2B1, AP2S1
  Adaptor protein complex 2 (AP-2) large adaptins = any of AP2A1, AP2A2(1-939)
  L1:clathrin-coated vesicle = complex of L1CAM, Clathrin:AP-2 complex
Evidence (PubMed): 9651214
Leads to: step 11, step 5

(5) Transport of L1 into endosomes
Inputs: L1:AP-2 Clathrin complex [clathrin-coated endocytic vesicle]
Outputs: L1:AP-2 Clathrin complex [endosome]
Membrane bound L1 is internalized through clathrin coated vesicles and is endocytosed into recycling endosomes. Moreover, L1 promotes co-endocytosis of beta1 integrins with which it is associated into early endosomes.
Where:
  L1:AP-2 Clathrin complex = complex of L1CAM, SH3GL2, Clathrin:AP-2 complex
Evidence (PubMed): 16330023, 10804209, 9651214
Leads to: step 12, step 14, step 6

(6) Transport of L1 from C-domain to P-domain
Inputs: L1:AP-2 Clathrin complex [endosome] + KIF4 dimer [cytosol] + Microtubule [cytosol]
Outputs: AP2 clathrin:L1:KIF4:microtubule [cytosol]
Endocytosis is followed by the vesicular transport and recycling of L1 from central (C)-domain into the peripheral (P)-domain of growth cones.
Microtubules serve as a rail on which motor proteins convey L1 containing organelles. KIF4 is a plus end motor protein involved in the anterograde transport of L1 containing vesicles along microtubules.
Where:
  KIF4 dimer = complex of 2 KIF4
  KIF4 = any of KIF4A, KIF4B
  Microtubule = complex of 13 Microtubule protofilament
  AP2 clathrin:L1:KIF4:microtubule = complex of L1:AP-2 Clathrin complex, KIF4 dimer, Microtubule
Leads to: step 7

(7) Reinsertion of L1 into the plasma membrane
Inputs: AP2 clathrin:L1:KIF4:microtubule [cytosol]
Outputs: L1CAM [plasma membrane] + SH3GL2 [plasma membrane] + KIF4 dimer [cytosol] + Clathrin:AP-2 complex [plasma membrane] + Microtubule [cytosol]
L1 transported to the P-domain of growth cones is reinserted into the plasma membrane at the leading edge.
Evidence (PubMed): 10804209, 10747093
Leads to: step 8

(8) Phosphorylation of L1 by SRC
Inputs: L1CAM [plasma membrane] + ATP [cytosol]
Outputs: ADP [cytosol] + p-Y1176-L1CAM [plasma membrane]
Catalysed by: SRC-1 [cytosol], protein tyrosine kinase activity (active unit: p-Y419-SRC(2-536) {O4'-phospho-L-tyrosine at 419}) (EC 2.7.10.2)
The tyrosine based sorting motif (YRSLE) in L1CD is required for clathrin mediated endocytosis. Y1176 of the YRSLE motif is phosphorylated by SRC tyrosine kinase associated with lipid rafts in the P-domain of the growth cone. Phosphorylation of Y1176 prevents L1 binding to AP-2, an adaptor required for clathrin mediated internalization of L1.
Evidence (PubMed): 12082080
Leads to: step 9

(9) L1 binds ERM family members
Inputs: ERM:PIP2 + p-Y1176-L1CAM
Outputs: pL1:Ezrin
Takes place in: plasma membrane
Ezrin Radixin Moesin (ERM) are the members of the FERM domain (F for Band 4.1 protein, E for ezrin, R for radixin and M for moesin) containing proteins involved in localizing proteins to the plasma membrane. L1 is coupled to the tread milling actin cytoskeleton through interaction with ERM proteins. The motif KxxKYxV in the juxtamembrane region and the YRSLE sequence in L1CD are important for the ERM binding. This interaction provides a link between L1 and the actin cytoskeleton and plays a critical role in the traction force generation and regulation of neurite branching.
Evidence (PubMed): 12070130
Leads to: step 1

(10) Shootin-1 links L1 and retrograde actin flow
Inputs: F-actin [cytosol] + KIAA1598 (SHTN1) [cytosol] + p-Y1176-L1CAM [plasma membrane]
Outputs: pL1:Shootin-1:F-actin [plasma membrane]
Shootin-1 acts as a linker protein, binding L1 to moving actin filaments in axonal growth cones. This interaction mediates the migration of L1 on the plasma membrane from P-domain to the C-domain of the growth cone and enhances neurite elongation.
Where:
  pL1:Shootin-1:F-actin = complex of F-actin, KIAA1598 (SHTN1), p-Y1176-L1CAM

(11) Formation of clathrin coated vesicle
Inputs: GTP [cytosol] + L1:clathrin-coated vesicle [plasma membrane] + SH3GL2 [plasma membrane]
Outputs: L1:AP-2 Clathrin complex [clathrin-coated endocytic vesicle] + GDP [cytosol] + Pi [cytosol]
Catalysed by: Dynamin-1/2/3 [plasma membrane], GTPase activity (EC 3.6.5.-)
Dynamin is a neuronal phosphoprotein and a GTPase enzyme which mediates late stages of endocytosis in both neural and non-neural cells. Dynamin is involved in the membrane fusion event that results in the formation of clathrin-coated vesicles.
Where:
  Dynamin-1/2/3 = any of DNM1, DNM3, DNM2
Evidence (PubMed): 14709786, 9651214

(12) Phosphorylation of L1 by ERK
Inputs: L1:AP-2 Clathrin complex [endosome] + p-T185,Y187-MAPK1 [cytosol] + ATP [cytosol]
Outputs: ADP [cytosol] + pL1 (S1204, 1248):ERK2:clathrin-dynamin complex [endosome]
Catalysed by: p-T185,Y187-MAPK1 [cytosol], MAP kinase activity (EC 2.7.11.24)
L1 cross linking can activate MAPK cascade components MEK1/2, ERK1/2, as well as Src, Raf-1,and p90rsk. MAP kinase signaling requires endocytosis mediated by Src. ERK2 can phos-phorylate internalized L1 at serine residues 1204 and 1248. This phosphorylation may increase the neurite growth.
Where:
  p-T185,Y187-MAPK1: with O-phospho-L-threonine at 185, O4'-phospho-L-tyrosine at 187
  pL1 (S1204, 1248):ERK2:clathrin-dynamin complex = complex of SH3GL2, p-T185,Y187-MAPK1, p-S1204,S1248-L1CAM, Clathrin:AP-2 complex
  p-S1204,S1248-L1CAM: with O-phospho-L-serine at 1204, O-phospho-L-serine at 1248
Evidence (PubMed): 10818153, 10608864, 17151951

(13) Interaction of NUMB with L1
Inputs: L1CAM [plasma membrane] + CRMP-2:NUMB:alpha adaptin [plasma membrane]
Outputs: L1:NUMB:CRMP-2:alpha-adaptin [clathrin-coated endocytic vesicle]
Numb is thought to be a phosphotyrosine binding (PTB) domain containing cargo specific adaptor protein, which links specific cargo to the endocytic machinery. It associates with collapsin response mediator protein-2 (CRMP 2) with its PTB domain and alpha adaptin (a subunit of the AP 2 adaptor complex) through its tripeptide Asp-Pro-Phe (DPF) motif, and is involved in clathrin dependent endocytosis at the plasma membrane. Numb is associated with L1 under physiological conditions and functions in endocytosis of L1 in the C domain membrane of axonal growth cones.
Where:
  CRMP-2:NUMB:alpha adaptin = complex of Adaptor protein complex 2 (AP-2) large adaptins, DPYSL2, NUMB
  L1:NUMB:CRMP-2:alpha-adaptin = complex of L1CAM, CRMP-2:NUMB:alpha adaptin
Evidence (PubMed): 12942088

(14) Phosphorylation of L1 by p90rsk
Inputs: L1:AP-2 Clathrin complex [endosome] + ATP [cytosol] + p90rsk [cytosol]
Outputs: ADP [cytosol] + pL1 (S1152):p90rsk:clathrin-dynamin complex [endosome]
Catalysed by: p90rsk [cytosol], protein serine/threonine kinase activity (EC 2.7.11.-)
p90rsk associates with the internalized L1 in the endosomes and phosphorylates it at Ser1152. This phosphorylation may regulate the interactions of L1 and intracellular signaling cascades or cytoskeletal elements involved in neurite outgrowth on specific substrates.
Where:
  p90rsk = any of RPS6KA1, RPS6KA2, RPS6KA3, RPS6KA4, RPS6KA6, RPS6KA5
  pL1 (S1152):p90rsk:clathrin-dynamin complex = complex of SH3GL2, Clathrin:AP-2 complex, p90rsk, p-S1152-L1CAM
  p-S1152-L1CAM: with O-phospho-L-serine at 1152
Evidence (PubMed): 10608864, 8663493

Participating genes (28): AP2A1, AP2A2, AP2B1, AP2M1, AP2S1, CLTA, CLTC, DNM1, DNM2, DNM3, DPYSL2, EZR, KIF4A, KIF4B, L1CAM, MAPK1, MSN, NUMB, RDX, RPS6KA1, RPS6KA2, RPS6KA3, RPS6KA4, RPS6KA5, RPS6KA6, SH3GL2, SHTN1, SRC